Dendritic cell signalling (part 3 of 4)
published molecular map. Organism: Homo sapiens.

- TRAF6/TAB1/2/TAK1 (TAB2 {phosphorylated}:TAB1:TRAF6:TAK1 {phosphorylated}) [Cytoplasm] => TAK1 {phosphorylated, active} [Cytoplasm] (. Takaesu, G. et al. TAB2, a novel adaptor protein, mediates activation of TAK1 MAPKKK by linking TAK1 to TRAF6 in the IL-1 signal transduction pathway. Mol. Cell 5, 649-658 (2000) .Deng, L. et al. Activation of the IkappaB kinase complex requires a dimeric ubiquitin conjugating enzyme complex and a unique polyubiquitin chain. Cell 103, 351-361 (2000). . Chen Wang1,2, Li Deng1,2, Mei Hong1, Giridhar R. Akkaraju1, Jun-ichiro Inoue3 and Zhijian J. Chen. TAK1 is a ubiquitin-dependent kinase of MKK and IKK. Nature 412, 346-351 (19 July 2001) .Beinke S, Robinson MJ, Hugunin M, Ley SC.Lipopolysaccharide activation of the TPL-2/MEK/extracellular signal-regulated kinase mitogen-activated protein kinase cascade is regulated by IkappaB kinase-induced proteolysis of NF-kappaB1 p105. Mol Cell Biol. 2004 Nov;24(21):9658-67. . Salmeron A, Janzen J, Soneji Y, Bump N, Kamens J, Allen H, Ley SC.Direct phosphorylation of NF-kappaB1 p105 by the IkappaB kinase complex on serine 927 is essential for signal-induced p105 proteolysis.J Biol Chem. 2001 Jun 22;276(25):22215-22. Epub 2001 Apr 10. . Waterfield M, Jin W, Reiley W, Zhang M, Sun SC.IkappaB kinase is an essential component of the Tpl2 signaling pathway.Mol Cell Biol. 2004 Jul;24(13):6040-8.; PMID 10882101, 11057907, 11460167, 15485931, 11297557, 15199157)
- MKK4 [Cytoplasm] => MKK4 [Cytoplasm] (catalysed by TAK1 {phosphorylated, active} [Cytoplasm], MEKK1 [Cytoplasm]; Deacon, K. & Blank, J. L. Characterization of the mitogen-activated protein kinase kinase 4 (MKK4)/c-Jun NH2-terminal kinase 1 and MKK3/p38 pathways regulated by MEK kinases 2 and 3. MEK kinase 3 activates MKK3 but does not cause activation of p38 kinase in vivo. J Biol Chem 272, 14489-96 (1997) . Regnier CH, Song HY, Gao X, Goeddel DV, Cao ZD, Rothe MTitle: Identification and characterization of an I kappa B kinase.CELL 90 (2): 373-383 JUL 25 1997 . Frank S. Lee, Jeremiah Hagler, Zhijian J. Chen and Tom Maniatis. Activation of the IκBα Kinase Complex by MEKK1, a Kinase of the JNK Pathway.Volume 88, Issue 2 , 24 January 1997, Pages 213-222 .Liu ZG, Hsu H, Goeddel DV, Karin M.Dissection of TNF receptor 1 effector functions: JNK activation is not linked to apoptosis while NF-kappaB activation prevents cell death. Cell. 1996 Nov 1;87(3):565-76. . Xia Y, Wu Z, Su B, Murray B, Karin M.JNKK1 organizes a MAP kinase module through specific and sequential interactions with upstream and downstream components mediated by its amino-terminal extension.Genes Dev. 1998 Nov 1;12(21):3369-81. . Takaesu, G. et al. TAB2, a novel adaptor protein, mediates activation of TAK1 MAPKKK by linking TAK1 to TRAF6 in the IL-1 signal transduction pathway. Mol. Cell 5, 649-658 (2000) .Deng, L. et al. Activation of the IkappaB kinase complex requires a dimeric ubiquitin conjugating enzyme complex and a unique polyubiquitin chain. Cell 103, 351-361 (2000). . Chen Wang1,2, Li Deng1,2, Mei Hong1, Giridhar R. Akkaraju1, Jun-ichiro Inoue3 and Zhijian J. Chen. TAK1 is a ubiquitin-dependent kinase of MKK and IKK. Nature 412, 346-351 (19 July 2001); PMID 9162092, 9244310, 9008162, 8898208, 9808624, 10882101, 11057907, 11460167)
- MKK3 [Cytoplasm] => MKK3 [Cytoplasm] (catalysed by TAK1 {phosphorylated, active} [Cytoplasm]; Tetsuo Moriguchi Dagger, Noriyo Kuroyanagi, Kyoko Yamaguchi par , Yukiko Gotoh Dagger, Kenji Irie par , Takahisa Kano, Kyoko Shirakabe Dagger, Yoshinao Muro, Hiroshi Shibuya, Kunihiro Matsumoto par , Eisuke Nishida Dagger par and Masatoshi Hagiwara A Novel Kinase Cascade Mediated by Mitogen-activated Protein Kinase Kinase 6 and MKK3.JBC Volume 271, Number 23, Issue of June 7, 1996 pp. 13675-13679.; PMID 8663074)
- MAPK7 [Cytoplasm] => MAPK7 [Cytoplasm] (catalysed by TAK1 {phosphorylated, active} [Cytoplasm]; .Tournier C, Dong C, Turner TK, Jones SN, Flavell RA, Davis RJ. MKK7 is an essential component of the JNK signal transduction pathway activated by proinflammatory cytokines. Genes Dev. 2001 Jun 1;15(11):1419-26. . Takaesu, G. et al. TAB2, a novel adaptor protein, mediates activation of TAK1 MAPKKK by linking TAK1 to TRAF6 in the IL-1 signal transduction pathway. Mol. Cell 5, 649-658 (2000) .Deng, L. et al. Activation of the IkappaB kinase complex requires a dimeric ubiquitin conjugating enzyme complex and a unique polyubiquitin chain. Cell 103, 351-361 (2000). . Chen Wang1,2, Li Deng1,2, Mei Hong1, Giridhar R. Akkaraju1, Jun-ichiro Inoue3 and Zhijian J. Chen. TAK1 is a ubiquitin-dependent kinase of MKK and IKK. Nature 412, 346-351 (19 July 2001); PMID 11390361, 10882101, 11057907, 11460167)
- TAK1 {phosphorylated, active} [Cytoplasm] => TAK1 [Cytoplasm] (catalysed by PP2C [Cytoplasm]; . Li MG, Katsura K, Nomiyama H, Komaki K, Ninomiya-Tsuji J, Matsumoto K, Matsumoto K, Kobayashi T,Tamura S. Regulation of the interleukin-1-induced signaling pathways by a novel member of the protein phosphatase 2C family (PP2Cepsilon). J Biol Chem. 2003 Apr 4;278(14):12013-21. Epub 2003 Jan 28. . Hanada M,Ninomiya-Tsuji J,Komaki K,Ohnishi M, Katsura K,Kanamaru R,Matsumoto K,Tamura S.Regulation of the TAK1 signaling pathway by protein phosphatase 2C. J Biol Chem. 2001 Feb 23;276(8):5753-9. Epub 2000 Dec 4.; PMID 12556533, 11104763)
- JNK [Cytoplasm] => JNK [Cytoplasm] (catalysed by MKK4 [Cytoplasm], MAPK7 [Cytoplasm]; Deacon, K. & Blank, J. L. Characterization of the mitogen-activated protein kinase kinase 4 (MKK4)/c-Jun NH2-terminal kinase 1 and MKK3/p38 pathways regulated by MEK kinases 2 and 3. MEK kinase 3 activates MKK3 but does not cause activation of p38 kinase in vivo. J Biol Chem 272, 14489-96 (1997). . Cathy Tournier,Chen Dong, Tod K. Turner, Stephen N. Jones, Richard A. Flavell, and Roger J. Davis. MKK7 is an essential component of the JNK signal transduction pathway activated by proinflammatory cytokines. Genes Dev. 2001 June 1; 15(11): 1419–1426.; PMID 9162092, 11390361)
- C-JUN [Cytoplasm] => C-JUN {phosphorylated, active} [Cytoplasm] (catalysed by JNK [Cytoplasm]; Deacon, K. & Blank, J. L. Characterization of the mitogen-activated protein kinase kinase 4 (MKK4)/c-Jun NH2-terminal kinase 1 and MKK3/p38 pathways regulated by MEK kinases 2 and 3. MEK kinase 3 activates MKK3 but does not cause activation of p38 kinase in vivo. J Biol Chem 272, 14489-96 (1997).; PMID 9162092)
- TRIF:TAB1:TLR3 {phosphorylated, active} [Endosome] + TAK1 [Cytoplasm] + TAB2 [Cytoplasm] => TAK1-TAB1-TAB2 complex (TAB2:TAB1:TAK1) [Cytoplasm] (. Oshiumi H, Matsumoto M, Funami K, Akazawa T, Seya T.TICAM-1, an adaptor molecule that participates in Toll-like receptor 3-mediated interferon-beta induction.Nat Immunol. 2003 Feb;4(2):161-7. Epub 2003 Jan 21. . Yamamoto M, Sato S, Mori K, Hoshino K, Takeuchi O, Takeda K, Akira S. A novel Toll/IL-1 receptor domain-containing adapter that preferentially activates the IFN-beta promoter in the Toll-like receptor signaling.Nat Immunol. 2003 Feb;4(2):105-6; PMID 12539043, 12471095)
- IRF7 mRNA [Nucleus] => IRF7 [Cytoplasm] (transport; . David E. Levy and Adolfo García-Sastrea. The virus battles: IFN induction of the antiviral state and mechanisms of viral evasion. Cytokine & Growth Factor Reviews Volume 12, Issues 2-3 , June 2001, Pages 143-156 . Yang H,Lin CH,Ma G,Baffi MO,Wathelet MG. Interferon regulatory factor-7 synergizes with other transcription factors through multiple interactions with p300/CBP coactivators.J Biol Chem. 2003 May 2;278(18):15495-504. Epub 2003 Feb 25.; PMID 11325598, 12604599)
- IRF7 [Cytoplasm] => 2xIRF7 {phosphorylated} [Nucleus] (transport; catalysed by TANK-TBK1-IKKE complex (TANK:IKKE:TBK1) {active} [Cytoplasm]; . David E. Levy and Adolfo García-Sastrea. The virus battles: IFN induction of the antiviral state and mechanisms of viral evasion. Cytokine & Growth Factor Reviews Volume 12, Issues 2-3 , June 2001, Pages 143-156 . Yang H,Lin CH,Ma G,Baffi MO,Wathelet MG. Interferon regulatory factor-7 synergizes with other transcription factors through multiple interactions with p300/CBP coactivators.J Biol Chem. 2003 May 2;278(18):15495-504. Epub 2003 Feb 25.; PMID 11325598, 12604599)
- 2xIRF7 {phosphorylated} [Nucleus] + IRF3 [Cytoplasm] => IRF3-IRF7 dimer (IRF3 {phosphorylated}:IRF7 {phosphorylated}) [Nucleus] (. David E. Levy and Adolfo García-Sastrea. The virus battles: IFN induction of the antiviral state and mechanisms of viral evasion. Cytokine & Growth Factor Reviews Volume 12, Issues 2-3 , June 2001, Pages 143-156 . Yang H,Lin CH,Ma G,Baffi MO,Wathelet MG. Interferon regulatory factor-7 synergizes with other transcription factors through multiple interactions with p300/CBP coactivators.J Biol Chem. 2003 May 2;278(18):15495-504. Epub 2003 Feb 25.; PMID 11325598, 12604599)
- IRF3-IRF7 dimer (IRF3 {phosphorylated}:IRF7 {phosphorylated}) [Nucleus] => IFNB mRNA [Nucleus] (transcription; . David E. Levy and Adolfo García-Sastrea. The virus battles: IFN induction of the antiviral state and mechanisms of viral evasion. Cytokine & Growth Factor Reviews Volume 12, Issues 2-3 , June 2001, Pages 143-156 . Yang H,Lin CH,Ma G,Baffi MO,Wathelet MG. Interferon regulatory factor-7 synergizes with other transcription factors through multiple interactions with p300/CBP coactivators.J Biol Chem. 2003 May 2;278(18):15495-504. Epub 2003 Feb 25.; PMID 11325598, 12604599)
- SOCS3 mRNA [Nucleus] => SOCS3 [Cytoplasm] (translation; Song MM, Shuai K. The suppressor of cytokine signaling (SOCS) 1 and SOCS3 but not SOCS2 proteins inhibit interferon-mediated antiviral and antiproliferative activities. J Biol Chem. 1998 Dec 25;273(52):35056-62.; PMID 9857039)
- SOCS1 mRNA [Nucleus] => SOCS1 [Cytoplasm] (translation; Song MM, Shuai K. The suppressor of cytokine signaling (SOCS) 1 and SOCS3 but not SOCS2 proteins inhibit interferon-mediated antiviral and antiproliferative activities. J Biol Chem. 1998 Dec 25;273(52):35056-62.; PMID 9857039)
- JAK2 [Cytoplasm] => JAK2 {phosphorylated} [Cytoplasm] (catalysed by IFNGR1-IFNGR2 complex (IFNGR1 {active}:IFNGR2 {active}) [Cytoplasm]; inhibited by SOCS1 [Cytoplasm]; Kotenko SV, Izotova LS, Pollack BP, Mariano TM, Donnelly RJ, Muthukumaran G, Cook JR, Garotta G, Silvennoinen O, Ihle JN, et al. Interaction between the components of the interferon gamma receptor complex. J Biol Chem. 1995 Sep 8;270(36):20915-21. Dalpke A, Heeg K, Bartz H, Baetz A. Regulation of innate immunity by suppressor of cytokine signaling (SOCS) proteins. Immunobiology. 2008;213(3-4):225-35.; PMID 7673114, 18406369)
- TIRAP [Cytoplasm] => TIRAP {ubiquitinated} [Cytoplasm] (inhibited by SOCS1 [Cytoplasm]; Mansell A, Smith R, Doyle SL, Gray P, Fenner JE, Crack PJ, Nicholson SE, Hilton DJ, O'Neill LA, Hertzog PJ. Suppressor of cytokine signaling 1 negatively regulates Toll-like receptor signaling by mediating Mal degradation. Nat Immunol. 2006 Feb;7(2):148-55.; PMID 16415872)
- RIG-I [Cytoplasm] => RIG-I {ubiquitinated} [Cytoplasm] (catalysed by RNF125 [Cytoplasm]; . Arimoto KI, Takahashi H, Hishiki T, Konishi H, Fujita T, Shimotohno K.Negative regulation of the RIG-I signaling by the ubiquitin ligase RNF125.Proc Natl Acad Sci U S A. 2007 Apr 25; PMID 17460044)
- MDA-5 [Cytoplasm] => MDA-5 {ubiquitinated, active} [Cytoplasm] (catalysed by RNF125 [Cytoplasm]; . Arimoto KI, Takahashi H, Hishiki T, Konishi H, Fujita T, Shimotohno K.Negative regulation of the RIG-I signaling by the ubiquitin ligase RNF125.Proc Natl Acad Sci U S A. 2007 Apr 25 RNF125 conjugates ubiquitin to MDA5, a family protein of RIG-I, resulting in the suppression of its function.; PMID 17460044)
- RIG-I {ubiquitinated} [Cytoplasm] => (degraded) (. Arimoto KI, Takahashi H, Hishiki T, Konishi H, Fujita T, Shimotohno K.Negative regulation of the RIG-I signaling by the ubiquitin ligase RNF125.Proc Natl Acad Sci U S A. 2007 Apr 25; PMID 17460044)
- RIG-I {ubiquitinated} [Cytoplasm] => RIGI-MAV-TRAF3 complex (RIG-I {ubiquitinated, active}:TRAF3) [Mitochondria] (Gack MU, Shin YC, Joo CH, Urano T, Liang C, Sun L, Takeuchi O, Akira S, Chen Z, Inoue S, Jung JU.TRIM25 RING-finger E3 ubiquitin ligase is essential for RIG-I-mediated antiviral activity Nature. 2007 Apr 19;446(7138):916-920; PMID 17392790)
- IKKE [Cytoplasm] + TBK1 [Cytoplasm] + TANK [Cytoplasm] => TANK-TBK1-IKKE complex (TANK:IKKE:TBK1) {active} [Cytoplasm] (association; catalysed by RIGI-MAV-TRAF3 complex (RIG-I {ubiquitinated, active}:TRAF3) [Mitochondria]; Beichu Guo and Genhong ChengModulation of the Interferon Antiviral Response by the TBK1/IKKi Adaptor Protein TANK. J. Biol. Chem., Vol. 282, Issue 16, 11817-11826, April 20, 2007 . Chariot A, Leonardi A, Muller J, Bonif M, Brown K, Siebenlist U.Association of the adaptor TANK with the I kappa B kinase (IKK) regulator NEMO connects IKK complexes with IKK epsilon and TBK1 kinases. J Biol Chem. 2002 Oct 4;277(40):37029-36. Epub 2002 Jul 19. . Huang J, Liu T, Xu LG, Chen D, Zhai Z, Shu HB.SIKE is an IKK epsilon/TBK1-associated suppressor of TLR3- and virus-triggered IRF-3 activation pathways.EMBO J. 2005 Dec 7;24(23):4018-28. Epub 2005 Nov 10. .Fujita F, Taniguchi Y, Kato T, Narita Y, Furuya A, Ogawa T, Sakurai H, Joh T, Itoh M, Delhase M, Karin M, Nakanishi M. Identification of NAP1, a regulatory subunit of IkappaB kinase-related kinases that potentiates NF-kappaB signaling. Mol Cell Biol. 2003 Nov;23(21):7780-93. Seth, R. B., Sun, L. & Chen, Z. J. Antiviral innate immunity pathways. Cell Res 16, 141-7 (2006). Sasai, M., Matsumoto, M. & Seya, T. The Kinase Complex Responsible for IRF-3-Mediated IFN-{beta} Production in Myeloid Dendritic Cells (mDC). J Biochem (Tokyo) 139, 171-5 (2006). Johnson, C. L. & Gale, M., Jr. CARD games between virus and host get a new player. Trends Immunol 27, 1-4 (2006). Fitzgerald, K. A. et al. IKKepsilon and TBK1 are essential components of the IRF3 signaling pathway. Nat Immunol 4, 491-6 (2003). Paz S,Sun Q,Nakhaei P,Romieu-Mourez R,Goubau D,Julkunen I,Lin R,Hiscott J. Induction of IRF-3 and IRF-7 phosphorylation following activation of the RIG-I pathway.Cell Mol Biol (Noisy-le-grand). 2006 May 15;52(1):17-28. .Sasai M,Shingai M,Funami K,Yoneyama M, Fujita T,Matsumoto M,Seya T.NAK-associated protein 1 participates in both the TLR3 and the cytoplasmic pathways in type I IFN induction.J Immunol. 2006 Dec 15;177(12):8676-83. . Seth RB, Sun L, Ea CK, Chen ZJ.Identification and characterization of MAVS, a mitochondrial antiviral signaling protein that activates NF-kappaB and IRF 3. Cell. 2005 Sep 9;122(5):669-82.; PMID 17327220, 12133833, 16281057, 14560022, 16474426, 16452304, 16309964, 12692549, 16914100, 17142768, 16125763)
- RIGI-MAV-TRAF3 complex (RIG-I {ubiquitinated, active}:TRAF3) [Mitochondria] => FADD [Cytoplasm] (.Cynthia L. Johnson and Michael Gale. CARD games between virus and host get a new player.Trends in Immunology Volume 27, Issue 1 , January 2006, Pages 1-4 . Silverman N, Maniatis T. NF-kappaB signaling pathways in mammalian and insect innate immunity. Genes Dev. 2001 Sep 15;15(18):2321-42. .Takahashi K, Kawai T, Kumar H, Sato S, Yonehara S, Akira S. Roles of caspase-8 and caspase-10 in innate immune responses to double-stranded RNA. J Immunol. 2006 Apr 15;176(8):4520-4. .Takahashi K, Kawai T, Kumar H, Sato S, Yonehara S, Akira S. Roles of caspase-8 and caspase-10 in innate immune responses to double-stranded RNA. J Immunol. 2006 Apr 15;176(8):4520-4.; PMID 16309964, 11562344, 16585540)
- RIGI-MAV-TRAF3 complex (RIG-I {ubiquitinated, active}:TRAF3) [Mitochondria] => TRAF6 {ubiquitinated, active} [Cytoplasm]
- TANK-TBK1-IKKE complex (TANK:IKKE:TBK1) {active} [Cytoplasm] => IKK1-IKK2p-NEMO COMPLEX (IKK2 {phosphorylated}:NEMO {ubiquitinated}:IKKE) [Cytoplasm] (. Chariot A, Leonardi A, Muller J, Bonif M, Brown K, Siebenlist U.Association of the adaptor TANK with the I kappa B kinase (IKK) regulator NEMO connects IKK complexes with IKK epsilon and TBK1 kinases. J Biol Chem. 2002 Oct 4;277(40):37029-36. Epub 2002 Jul 19.; PMID 12133833)
- TRAF6 {ubiquitinated, active} [Cytoplasm] => TRAF6 [Cytoplasm] (catalysed by A20 [Cytoplasm]; . Wertz IE, O'Rourke KM, Zhou H, Eby M, Aravind L, Seshagiri S, Wu P, Wiesmann C, Baker R, Boone DL, Ma A, Koonin EV, Dixit VM. De-ubiquitination and ubiquitin ligase domains of A20 downregulate NF-kappaB signalling. Nature. 2004 Aug 5;430(7000):694-9. Epub 2004 Jul 18. . Chen Wang1,2, Li Deng1,2, Mei Hong1, Giridhar R. Akkaraju1, Jun-ichiro Inoue3 and Zhijian J. Chen. TAK1 is a ubiquitin-dependent kinase of MKK and IKK. Nature 412, 346-351 (19 July 2001) . Takaesu, G. et al. TAB2, a novel adaptor protein, mediates activation of TAK1 MAPKKK by linking TAK1 to TRAF6 in the IL-1 signal transduction pathway. Mol. Cell 5, 649-658 (2000) .Deng, L. et al. Activation of the IkappaB kinase complex requires a dimeric ubiquitin conjugating enzyme complex and a unique polyubiquitin chain. Cell 103, 351-361 (2000). . Boone DL, Turer EE, Lee EG, Ahmad RC, Wheeler MT, Tsui C, Hurley P, Chien M, Chai S, Hitotsumatsu O, McNally E, Pickart C, Ma A. The ubiquitin-modifying enzyme A20 is required for termination of Toll-like receptor responses. Nat Immunol. 2004 Oct;5(10):1052-60 . Turer EE, Tavares RM, Mortier E, Hitotsumatsu O, Advincula R, Lee B, Shifrin N, Malynn BA, Ma A. Homeostatic MyD88-dependent signals cause lethal inflamMation in the absence of A20. J Exp Med. 2008 Feb 18;205(2):451-64.; PMID 15258597, 11460167, 10882101, 11057907, 15334086, 18268035)
- TRAF6 {ubiquitinated, active} [Cytoplasm] => TRAF6/TAB1/2/TAK1 (TAB2 {phosphorylated}:TAB1:TRAF6:TAK1 {phosphorylated}) [Cytoplasm]
- CD40 [Cytoplasm] + TPL2 [Cytoplasm] + TRAF6 [Cytoplasm] => TRAF6-CD40 (TRAF6) [Cytoplasm] (. Pullen SS, Dang TT, Crute JJ, Kehry MR.CD40 signaling through tumor necrosis factor receptor-associated factors (TRAFs). Binding site specificity and activation of downstream pathways by distinct TRAFs. J Biol Chem. 1999 May 14;274(20):14246-54. . Chan H, Reed JC.TRAF-dependent association of protein kinase Tpl2/COT1 (MAP3K8) with CD40. Biochem Biophys Res Commun. 2005 Mar 4;328(1):198-205.; PMID 10318845, 15670770)
- TRAF6-CD40 (TRAF6) [Cytoplasm] => TAK1-TAB1-TAB2 complex (TAB2:TAB1:TAK1) [Cytoplasm] (. Pullen SS, Dang TT, Crute JJ, Kehry MR.CD40 signaling through tumor necrosis factor receptor-associated factors (TRAFs). Binding site specificity and activation of downstream pathways by distinct TRAFs. J Biol Chem. 1999 May 14;274(20):14246-54. . Chan H, Reed JC.TRAF-dependent association of protein kinase Tpl2/COT1 (MAP3K8) with CD40. Biochem Biophys Res Commun. 2005 Mar 4;328(1):198-205.; PMID 10318845, 15670770)
- MDA-5 {ubiquitinated, active} [Cytoplasm] => (degraded) (. Arimoto KI, Takahashi H, Hishiki T, Konishi H, Fujita T, Shimotohno K.Negative regulation of the RIG-I signaling by the ubiquitin ligase RNF125.Proc Natl Acad Sci U S A. 2007 Apr 25 RNF125 conjugates ubiquitin to MDA5, a family protein of RIG-I, resulting in the suppression of its function.; PMID 17460044)
- MEKK3 [Cytoplasm] => MEKK3 {phosphorylated, active} [Cytoplasm] (catalysed by TAK1-TAB1-TAB2 complex (TAB1:TAB2:TAK1 {phosphorylated}:TRAF6) {active} [Cytoplasm]; .Blonska M, Shambharkar PB, Kobayashi M, Zhang D, Sakurai H, Su B, Lin X. TAK1 is recruited to the tumor necrosis factor-alpha (TNF-alpha) receptor 1 complex in a receptor-interacting protein (RIP)-dependent manner and cooperates with MEKK3 leading to NF-kappaB activation. J Biol Chem. 2005 Dec 30;280(52):43056-63.; PMID 16260783)
- IKK1-IKK2-NEMO-COMPLEX (IKK1:IKK2:NEMO) [Cytoplasm] => IKK1-IKK2p-NEMO COMPLEX (IKK1:IKK2:NEMO {ubiquitinated}) [Cytoplasm] (catalysed by MEKK3 [Cytoplasm]; .Qin J, Yao J, Cui G, Xiao H, Kim TW, Fraczek J, Wightman P, Sato S, Akira S, Puel A, Casanova JL, Su B, Li X.TLR8-mediated NF-kappaB and JNK activation are TAK1-independent and MEKK3-dependent.J Biol Chem. 2006 Jul 28;281(30):21013-21. Epub 2006 May 31.; PMID 16737960)
- IKK1-IKK2-NEMO-COMPLEX (IKK1:IKK2:NEMO) [Cytoplasm] => IKK1p-IKK2-NEMO COMPLEX (IKK1:IKK2 {phosphorylated}:NEMO {ubiquitinated}) [Cytoplasm] (catalysed by NIK [Cytoplasm], MEKK1 [Cytoplasm], MEKK3 {phosphorylated, active} [Cytoplasm]; . IkappaB kinase-beta: NF-kappaB activation and complex formation with IkappaB kinase-alpha and NIK.Woronicz JD, Gao X, Cao Z, Rothe M, Goeddel DV. Science. 1997 Oct 31;278(5339):818-9. . Regnier CH, Song HY, Gao X, Goeddel DV, Cao ZD, Rothe MTitle: Identification and characterization of an I kappa B kinase.CELL 90 (2): 373-383 JUL 25 1997 . Frank S. Lee, Jeremiah Hagler, Zhijian J. Chen and Tom Maniatis. Activation of the IκBα Kinase Complex by MEKK1, a Kinase of the JNK Pathway.Volume 88, Issue 2 , 24 January 1997, Pages 213-222 .Liu ZG, Hsu H, Goeddel DV, Karin M.Dissection of TNF receptor 1 effector functions: JNK activation is not linked to apoptosis while NF-kappaB activation prevents cell death. Cell. 1996 Nov 1;87(3):565-76 .Blonska M, Shambharkar PB, Kobayashi M, Zhang D, Sakurai H, Su B, Lin X. TAK1 is recruited to the tumor necrosis factor-alpha (TNF-alpha) receptor 1 complex in a receptor-interacting protein (RIP)-dependent manner and cooperates with MEKK3 leading to NF-kappaB activation. J Biol Chem. 2005 Dec 30;280(52):43056-63. .Ling L, Cao Z, Goeddel DV.NF-kappaB-inducing kinase activates IKK-alpha by phosphorylation of Ser-176.Proc Natl Acad Sci U S A. 1998 Mar 31;95(7):3792-7.; PMID 9346485, 9244310, 9008162, 8898208, 16260783, 9520446)
- TLR4 [Cytoplasm] + TRIF [Cytoplasm] + TICAM-2 [Cytoplasm] + MD2 [Cytoplasm] => TLR4-TRIF-TICAM-2-MD2 (TRIF:TICAM-2:TLR4 {active}:MD2) [Cytoplasm] (.Fitzgerald KA, Rowe DC, Golenbock DT.Endotoxin recognition and signal transduction by the TLR4/MD2-complex. Microbes Infect. 2004 Dec;6(15):1361-7. .Yamamoto M, Sato S, Mori K, Hoshino K, Takeuchi O,Takeda K, Akira S.A novel Toll/IL-1 receptor domain-containing adapter that preferentially activates the IFN-beta promoter in the Toll-like receptor signaling. .Yamamoto M, Sato S, Hemmi H, Uematsu S, Hoshino K, Kaisho T, Takeuchi O, Takeda K, Akira S. TRAM is specifically involved in the Toll-like receptor 4-mediated MyD88-independent signaling pathway.Nat Immunol. 2003 Nov;4(11):1144-50. .Re F, Strominger JL. Monomeric recombinant MD-2 binds toll-like receptor 4 tightly and confers lipopolysaccharide responsiveness.J Biol Chem. 2002 Jun 28;277(26):23427-32. Epub 2002 Apr 25.; PMID 15596121, 12471095, 14556004, 11976338)
- TLR4-TRIF-TICAM-2-MD2 (TRIF:TICAM-2:TLR4 {active}:MD2) [Cytoplasm] + RIP1 {active} [Cytoplasm] => TLR4-RIP1-TICAM-2-TRIF-MD2 (MD2:RIP1 {active}:TRIF:TICAM-2:TLR4 {active}) [Cytoplasm] (.Yamamoto M, Sato S, Mori K, Hoshino K, Takeuchi O,Takeda K, Akira S.A novel Toll/IL-1 receptor domain-containing adapter that preferentially activates the IFN-beta promoter in the Toll-like receptor signaling. .Yamamoto M, Sato S, Hemmi H, Uematsu S, Hoshino K, Kaisho T, Takeuchi O, Takeda K, Akira S. TRAM is specifically involved in the Toll-like receptor 4-mediated MyD88-independent signaling pathway.Nat Immunol. 2003 Nov;4(11):1144-50. .Re F, Strominger JL. Monomeric recombinant MD-2 binds toll-like receptor 4 tightly and confers lipopolysaccharide responsiveness.J Biol Chem. 2002 Jun 28;277(26):23427-32. Epub 2002 Apr 25.; PMID 12471095, 14556004, 11976338)
- TLR4-RIP1-TICAM-2-TRIF-MD2 (MD2:RIP1 {active}:TRIF:TICAM-2:TLR4 {active}) [Cytoplasm] => IKKE-NAP1-TBK1COMPLEX (IKKE:TBK1:NAP1) [Cytoplasm] (.Hemmi H, Takeuchi O, Sato S, Yamamoto M, Kaisho T, Sanjo H, Kawai T, Hoshino K, Takeda K, Akira S.The roles of two IkappaB kinase-related kinases in lipopolysaccharide and double stranded RNA signaling and viral infection.J Exp Med. 2004 Jun 21;199(12):1641-50. .Fitzgerald KA, Rowe DC, Barnes BJ, Caffrey DR, Visintin A, Latz E, Monks B, Pitha PM, Golenbock DT. LPS-TLR4 signaling to IRF-3/7 and NF-kappaB involves the toll adapters TRAM and TRIF.J Exp Med. 2003 Oct 6;198(7):1043-55. Epub 2003 Sep 29.; PMID 15210742, 14517278)
- flagellin => TLR5 {active} [Cytoplasm] (.Tallant T,Deb A,Kar N, Lupica J,de Veer MJ,DiDonato JA.Flagellin acting via TLR5 is the major activator of key signaling pathways leading to NF-kappa B and proinflammatory gene program activation in intestinal epithelial cells.BMC Microbiol. 2004 Aug 23;4:33. .Hayashi F, Smith KD, Ozinsky A, Hawn TR, Yi EC, Goodlett DR, Eng JK, Akira S, Underhill DM, Aderem A.The innate immune response to bacterial flagellin is mediated by Toll-like receptor 5. Nature. 2001 Apr 26;410(6832):1099-103.; PMID 15324458, 11323673)
- TLR5 {active} [Cytoplasm] + MYD88 [Cytoplasm] + TIRAP [Cytoplasm] => TLR5-MYD88-TIRAP (TLR5 {active}:TIRAP:MYD88) [Cytoplasm] (.Tallant T,Deb A,Kar N, Lupica J,de Veer MJ,DiDonato JA.Flagellin acting via TLR5 is the major activator of key signaling pathways leading to NF-kappa B and proinflammatory gene program activation in intestinal epithelial cells.BMC Microbiol. 2004 Aug 23;4:33. .Hayashi F, Smith KD, Ozinsky A, Hawn TR, Yi EC, Goodlett DR, Eng JK, Akira S, Underhill DM, Aderem A.The innate immune response to bacterial flagellin is mediated by Toll-like receptor 5. Nature. 2001 Apr 26;410(6832):1099-103.; PMID 15324458, 11323673)
- TLR5-MYD88-TIRAP (TLR5 {active}:TIRAP:MYD88) [Cytoplasm] + IRAK4 [Cytoplasm] + IRAK1 [Cytoplasm] => TLR5-MYD88-IRAK4-IRAK1-TIRAP (TIRAP:IRAK4:TLR5 {active}:IRAK1) [Cytoplasm] (.Tallant T,Deb A,Kar N, Lupica J,de Veer MJ,DiDonato JA.Flagellin acting via TLR5 is the major activator of key signaling pathways leading to NF-kappa B and proinflammatory gene program activation in intestinal epithelial cells.BMC Microbiol. 2004 Aug 23;4:33. .Hayashi F, Smith KD, Ozinsky A, Hawn TR, Yi EC, Goodlett DR, Eng JK, Akira S, Underhill DM, Aderem A.The innate immune response to bacterial flagellin is mediated by Toll-like receptor 5. Nature. 2001 Apr 26;410(6832):1099-103. . Shu HB, Takeuchi M, Goeddel DV. The tumor necrosis factor receptor 2 signal transducers TRAF2 and c-IAP1 are components of the tumor necrosis factor receptor 1 signaling complex. Proc Natl Acad Sci U S A. 1996 Nov 26;93(24):13973-8. .Hsu H, Shu HB, Pan MG, Goeddel DV. TRADD-TRAF2 and TRADD-FADD interactions define two distinct TNF receptor 1 signal transduction pathways.Cell. 1996 Jan 26;84(2):299-308. . Kelliher MA, Grimm S, Ishida Y, Kuo F, Stanger BZ, Leder P.The death domain kinase RIP mediates the TNF-induced NF-kappaB signal.Immunity. 1998 Mar;8(3):297-303.; PMID 15324458, 11323673, 8943045, 8565075, 9529147)
- TLR5-MYD88-IRAK4-IRAK1-TIRAP (TIRAP:IRAK4:TLR5 {active}:IRAK1) [Cytoplasm] => IRAK1 {phosphorylated} [Cytoplasm] (.Hayashi F, Smith KD, Ozinsky A, Hawn TR, Yi EC, Goodlett DR, Eng JK, Akira S, Underhill DM, Aderem A.The innate immune response to bacterial flagellin is mediated by Toll-like receptor 5. Nature. 2001 Apr 26;410(6832):1099-103. .Yu Y, Zeng H, Lyons S, Carlson A, Merlin D, Neish AS, Gewirtz AT. TLR5-mediated activation of p38 MAPK regulates epithelial IL-8 expression via posttranscriptional mechanism. Am J Physiol Gastrointest Liver Physiol. 2003 Aug;285(2):G282-90. Epub 2003 Apr 17. .Tallant T,Deb A,Kar N, Lupica J,de Veer MJ,DiDonato JA.Flagellin acting via TLR5 is the major activator of key signaling pathways leading to NF-kappa B and proinflammatory gene program activation in intestinal epithelial cells.BMC Microbiol. 2004 Aug 23;4:33.; PMID 11323673, 12702497, 15324458)
- CD40L => CD40 [Cytoplasm] (. Pullen SS, Dang TT, Crute JJ, Kehry MR.CD40 signaling through tumor necrosis factor receptor-associated factors (TRAFs). Binding site specificity and activation of downstream pathways by distinct TRAFs. J Biol Chem. 1999 May 14;274(20):14246-54. . Chan H, Reed JC.TRAF-dependent association of protein kinase Tpl2/COT1 (MAP3K8) with CD40. Biochem Biophys Res Commun. 2005 Mar 4;328(1):198-205.; PMID 10318845, 15670770)
- gram (+) bacteria => Lipoteichoic acid (. Sandor F, Latz E, Re F, Mandell L, Repik G, Golenbock DT, Espevik T, Kurt-Jones EA, Finberg RW.Importance of extra- and intracellular domains of TLR1 and TLR2 in NFkappa B signaling.J Cell Biol. 2003 Sep 15;162(6):1099-110. Michael G. Dragea, Nicole D. Pecoraa, Amy G. Hiseb, Maria Febbraioc, Roy L. Silversteinc, Douglas T. Golenbockd, W. Henry Boome, 1 and Clifford V. Harding. TLR2 and its co-receptors determine responses of macrophages and dendritic cells to lipoproteins of Mycobacterium tuberculosis. Cellular Immunology Volume 258, Issue 1, 2009, Pages 29-37; PMID 12975352, 19362712)
- gram (+) bacteria => Peptidoglycan (.Okusawa T, Fujita M, Nakamura J, Into T, Yasuda M, Yoshimura A,Hara Y, Hasebe A, Golenbock DT, Morita M, Kuroki Y, Ogawa T, Shibata K.Relationship between structures and biological activities of mycoplasmal diacylated lipopeptides and their recognition by toll-like receptors 2 and 6.Infect Immun. 2004 Mar;72(3):1657-65.; PMID 14977973)
- Lipoteichoic acid => TLR2 [Cytoplasm] (. Sandor F, Latz E, Re F, Mandell L, Repik G, Golenbock DT, Espevik T, Kurt-Jones EA, Finberg RW.Importance of extra- and intracellular domains of TLR1 and TLR2 in NFkappa B signaling.J Cell Biol. 2003 Sep 15;162(6):1099-110. . Massari P, Visintin A,Gunawardana J, Halmen KA, King CA, Golenbock DT, Wetzler LM. Meningococcal porin PorB binds to TLR2 and requires TLR1 for signaling.J Immunol. 2006 Feb 15;176(4):2373-80.; PMID 12975352, 16455995)
- TLR2 [Cytoplasm] + TLR1 [Cytoplasm] => TLR1-TLR2 (TLR1 {active}:TLR2 {active}) [Cytoplasm] (association; . Sandor F, Latz E, Re F, Mandell L, Repik G, Golenbock DT, Espevik T, Kurt-Jones EA, Finberg RW.Importance of extra- and intracellular domains of TLR1 and TLR2 in NFkappa B signaling.J Cell Biol. 2003 Sep 15;162(6):1099-110. . Massari P, Visintin A,Gunawardana J, Halmen KA, King CA, Golenbock DT, Wetzler LM. Meningococcal porin PorB binds to TLR2 and requires TLR1 for signaling.J Immunol. 2006 Feb 15;176(4):2373-80.; PMID 12975352, 16455995)
- TLR6 [Cytoplasm] + TLR2 [Cytoplasm] => TLR2-TLR6 complex (TLR2:TLR6) [Cytoplasm] (association; .Okusawa T, Fujita M, Nakamura J, Into T, Yasuda M, Yoshimura A,Hara Y, Hasebe A, Golenbock DT, Morita M, Kuroki Y, Ogawa T, Shibata K.Relationship between structures and biological activities of mycoplasmal diacylated lipopeptides and their recognition by toll-like receptors 2 and 6.Infect Immun. 2004 Mar;72(3):1657-65.; PMID 14977973)
- TLR1-TLR2 (TLR1 {active}:TLR2 {active}) [Cytoplasm] + TIRAP [Cytoplasm] + MYD88 [Cytoplasm] => TLR2-TLR1-MYD88-TIRAP (TIRAP:TLR2 {active}:MYD88) [Cytoplasm] (. Massari P, Visintin A,Gunawardana J, Halmen KA, King CA, Golenbock DT, Wetzler LM. Meningococcal porin PorB binds to TLR2 and requires TLR1 for signaling.J Immunol. 2006 Feb 15;176(4):2373-80 .Yamamoto M, Sato S, Hemmi H, Sanjo H, Uematsu S, Kaisho T, Hoshino K, Takeuchi O, Kobayashi M, Fujita T, Takeda K, Akira S.Essential role for TIRAP in activation of the signalling cascade shared by TLR2 and TLR4. Nature. 2002 Nov 21;420(6913):324-9. .Horng T, Barton GM, Flavell RA, Medzhitov R.The adaptor molecule TIRAP provides signalling specificity for Toll-like receptors.Nature. 2002 Nov 21;420(6913):329-33. Akira S, Yamamoto M, Takeda K. Role of adapters in Toll-like receptor signalling.Biochem Soc Trans. 2003 Jun;31(Pt 3):637-42. Review.; PMID 16455995, 12447441, 12447442, 12773172)
- TLR2-TLR1-MYD88-TIRAP (TIRAP:TLR2 {active}:MYD88) [Cytoplasm] + IRAK1 [Cytoplasm] + IRAK4 [Cytoplasm] => TLR1-TLR2-TIRAP-MYD88-IRAK4-IRAK1 (TLR2 {active}:TLR1 {active}:TIRAP:MYD88:IRAK4:IRAK1) [Cytoplasm] (.Yamamoto M, Sato S, Hemmi H, Sanjo H, Uematsu S, Kaisho T, Hoshino K, Takeuchi O, Kobayashi M, Fujita T, Takeda K, Akira S.Essential role for TIRAP in activation of the signalling cascade shared by TLR2 and TLR4. Nature. 2002 Nov 21;420(6913):324-9.; PMID 12447441)
- TLR1-TLR2-TIRAP-MYD88-IRAK4-IRAK1 (TLR2 {active}:TLR1 {active}:TIRAP:MYD88:IRAK4:IRAK1) [Cytoplasm] => IRAK1 {phosphorylated} [Cytoplasm] (inhibited by IRAK-M [Cytoplasm]; catalysed by TLR1-TLR2-TIRAP-MYD88-IRAK4-IRAK1 (TLR2 {active}:TLR1 {active}:TIRAP:MYD88:IRAK4:IRAK1) [Cytoplasm]; .Kobayashi K, Hernandez LD, Galan JE, Janeway CA Jr, Medzhitov R, Flavell RA.IRAK-M is a negative regulator of Toll-like receptor signaling. Cell. 2002 Jul 26;110(2):191-202.; PMID 12150927)
- TLR2-TLR6 complex (TLR2:TLR6) [Cytoplasm] + TIRAP [Cytoplasm] + IRAK4 [Cytoplasm] + MYD88 [Cytoplasm] + IRAK1 [Cytoplasm] => TLR2-TLR6-TIRAP-MYD88 -IRAK1-IRAK4complex (TIRAP:TLR2:IRAK1:TLR6:MYD88) [Cytoplasm] (.Okusawa T, Fujita M, Nakamura J, Into T, Yasuda M, Yoshimura A,Hara Y, Hasebe A, Golenbock DT, Morita M, Kuroki Y, Ogawa T, Shibata K.Relationship between structures and biological activities of mycoplasmal diacylated lipopeptides and their recognition by toll-like receptors 2 and 6.Infect Immun. 2004 Mar;72(3):1657-65. .Yamamoto M, Sato S, Hemmi H, Sanjo H, Uematsu S, Kaisho T, Hoshino K, Takeuchi O, Kobayashi M, Fujita T, Takeda K, Akira S.Essential role for TIRAP in activation of the signalling cascade shared by TLR2 and TLR4. Nature. 2002 Nov 21;420(6913):324-9. .Horng T, Barton GM, Flavell RA, Medzhitov R.The adaptor molecule TIRAP provides signalling specificity for Toll-like receptors.Nature. 2002 Nov 21;420(6913):329-33.; PMID 14977973, 12447441, 12447442)
- TLR2-TLR6-TIRAP-MYD88 -IRAK1-IRAK4complex (TIRAP:TLR2:IRAK1:TLR6:MYD88) [Cytoplasm] => IRAK1 {phosphorylated} [Cytoplasm] (inhibited by IRAK-M [Cytoplasm]; catalysed by IRAK4 [Cytoplasm]; .Kobayashi K, Hernandez LD, Galan JE, Janeway CA Jr, Medzhitov R, Flavell RA.IRAK-M is a negative regulator of Toll-like receptor signaling. Cell. 2002 Jul 26;110(2):191-202.; PMID 12150927)
- Peptidoglycan => iE-DAP [Cytoplasm] (. J.H. Park, Y.G. Kim, C. McDonald, T.D. Kanneganti, M. Hasegawa, M. Body-Malapel, N. Inohara and G. Nuñez, RICK/RIP2 mediates innate immune responses induced through Nod1 and Nod2 but not TLRs, J Immunol 178 (2007), pp. 2380–2386. . J. da Silva Correia, Y. Miranda, N. Leonard, J. Hsu and R.J. Ulevitch, Regulation of Nod1-mediated signaling pathways, Cell Death Differ 14 (2007), pp. 830–839. . Hasegawa M, Fujimoto Y, Lucas PC, Nakano H, Fukase K, Núñez G, Inohara N.A. critical role of RICK/RIP2 polyubiquitination in Nod-induced NF-kappaB activation. EMBO J. 2008 Jan 23;27(2):373-83. Epub 2007 Dec 13.; PMID 17277144, 17186025, 18079694)
- Peptidoglycan => MDP [Cytoplasm] (. J.H. Park, Y.G. Kim, C. McDonald, T.D. Kanneganti, M. Hasegawa, M. Body-Malapel, N. Inohara and G. Nuñez, RICK/RIP2 mediates innate immune responses induced through Nod1 and Nod2 but not TLRs, J Immunol 178 (2007), pp. 2380–2386. . J. da Silva Correia, Y. Miranda, N. Leonard, J. Hsu and R.J. Ulevitch, Regulation of Nod1-mediated signaling pathways, Cell Death Differ 14 (2007), pp. 830–839. . Hasegawa M, Fujimoto Y, Lucas PC, Nakano H, Fukase K, Núñez G, Inohara N.A. critical role of RICK/RIP2 polyubiquitination in Nod-induced NF-kappaB activation. EMBO J. 2008 Jan 23;27(2):373-83. Epub 2007 Dec 13.; PMID 17277144, 17186025, 18079694)